WP4157 (SBML model, repository egonw/xenobiotic-metabolism)
Converted automatically from a diagram. The converter did not recognize some arrows, so a reaction below may stand for an inhibition or another kind of link.

Publication: PMID 16483879

Gamma-Hydroxybutyric acid (GHB) is a naturally occurring neurotransmitter and a psychoactive drug. This compound is a precursor to GABA, glutamate, and glycine in certain brain areas, acts on the GHB receptor and is a weak agonist at the GABAB receptor. GHB has been used in a medical setting as a general anesthetic and as a treatment for cataplexy, narcolepsy, and alcoholism. It is also used illegally as an intoxicant, to try to increase athletic performance, and as a date rape drug. GHB is also produced as a result of fermentation, and is found in small quantities in some beers and wines, beef and small citrus fruits. Succinic semialdehyde dehydrogenase deficiency is a disease that causes GHB to accumulate in the blood.
Part of this pathway was inspired by Edition 5, Chapter 24 (Fig.24.2) of the book of Blau (ISBN 9783030677268) (Ed.4 Chapter 5, Fig. 5.3).
[CONVERSION:e1af7] Interaction is not connected [ARROW:a924d] Invalid interaction type "ARROW" as an output from reaction. [ARROW:f0f27] Invalid interaction type "ARROW" as an output from reaction. [CATALYSIS:a7fa0] Interaction edge is invalid (one end is not connected). [ARROW:a3eec] Invalid interaction type "ARROW" as an output from reaction. [BiopaxReference:a77] Publication type is not supported. [BiopaxReference:a77] Publication type is not supported. [BiopaxReference:a77] Publication type is not supported. [BiopaxReference:a77] Publication type is not supported. [BiopaxReference:a77] Publication type is not supported. [BiopaxReference:a77] Publication type is not supported. [BiopaxReference:a77] Publication type is not supported. [BiopaxReference:a77] Publication type is not supported. [BiopaxReference:a77] Publication type is not supported. [BiopaxReference:a77] Publication type is not supported. [BiopaxReference:a77] Publication type is not supported. [BiopaxReference:a77] Publication type is not supported. [BiopaxReference:a77] Publication type is not supported. [BiopaxReference:a77] Publication type is not supported. [BiopaxReference:a77] Publication type is not supported. [BiopaxReference:a77] Publication type is not supported. [Label:c49ff] Label cannot be part of reaction. Tranforming to Unknown [Label:ca66b] Label cannot be part of reaction. Tranforming to Unknown [Label:abc76] Label cannot be part of reaction. Tranforming to Unknown [Label:b24f0] Label cannot be part of reaction. Tranforming to Unknown [Label:d9556] Label cannot be part of reaction. Tranforming to Unknown [BiopaxReference:a77] Publication type is not supported. [-:-] Miriam data (PUBMED: 16483879) for aae62 already exists. Ignoring... [-:-] Miriam data (PUBMED: 16483879) for aae62 already exists. Ignoring... [BiopaxReference:a77] Publication type is not supported. [BiopaxReference:a77] Publication type is not supported. [BiopaxReference:a77] Publication type is not supported. [BiopaxReference:a77] Publication type is not supported. [-:-] Miriam data (PUBMED: 34244591) for f5e74 already exists. Ignoring... [BiopaxReference:a77] Publication type is not supported. [BiopaxReference:a77] Publication type is not supported. [BiopaxReference:a77] Publication type is not supported. [BiopaxReference:a77] Publication type is not supported. [BiopaxReference:a77] Publication type is not supported. [BiopaxReference:a77] Publication type is not supported. [BiopaxReference:a77] Publication type is not supported. [BiopaxReference:a77] Publication type is not supported. [UnknownPositiveInfluenceReaction:e3093] Reacion was marked as reversible but it cannot be reversible [UnknownPositiveInfluenceReaction:e3093] Reaction should contain only one reactant and one product. [BiopaxReference:a77] Publication type is not supported.

Compartments: Metabolite (size 1); 
  Astrocyte (size 1); default (size 1)

Species
- unknown [default]: symbol species_0; initial 0
- Serum paraoxonase/lactonase 3 (a) [default]: symbol species_1; initial 0; EC 3.1.8.1
- 4-hydroxybutyric acid [default]: symbol species_2; initial 0; CHEBI:30830
- 3,4-dihydroxybutyric acid [default]: symbol species_3; initial 0; CHEBI:86371
- Serum paraoxonase/lactonase 3 [default]: symbol species_4; initial 0; UniProt Q15166 PON3
- 4,5-dihydroxyhexanoic acid [default]: symbol species_5; initial 0; HMDB HMDB0240745. AKA DHHA, open-structure, appears to ba a biomarker for SSADH deficiency [PMID:3126356]
- GAD2 [default]: symbol species_6; initial 0; UniProt Q05329 GAD2. AKA GAD65
- SSADH [default]: symbol species_7; initial 0; UniProt P51649 ALDH5A1. Succinate-semialdehyde dehydrogenase
- Protein1
cofactor [Metabolite]: symbol species_8; initial 0
- PLP [default]: symbol species_9; initial 0; CHEBI:18405. AKA Pyridoxal phosphate, pyridoxal 5'-phosphate, P5P
- GLS 
(kidney) [default]: symbol species_10; initial 0; UniProt O94925 GLS
- fa76b [default]: symbol species_11; initial 0
- 4,5-dihydroxyhexanoic acid lactone [default]: symbol species_12; initial 0; HMDB HMDB0002173. AKA Solerol, ring-structure, appears to ba a biomarker for SSADH deficiency [PMID:3126356]
- 3-oxo-4-hydroxybutyric acid [default]: symbol species_13; initial 0; PubChem 19793911. aka 4-hydroxy-3-oxobutanoic acid
- lactamase [default]: symbol species_14; initial 0; UniProt P16444 DPEP1
- 3-hydroxypropionic [default]: symbol species_15; initial 0; CHEBI:33404. aka 3-hydroxypropionic acid
- GABAT [default]: symbol species_16; initial 0; OMIM:613163
- beta-alanine [default]: symbol species_17; initial 0; CHEBI:16958
- SSADH [default]: symbol species_18; initial 0; OMIM:271980
- N-Acetyl gamma-
aminobutyrate [
  Astrocyte]: symbol species_19; initial 0; PubChem 18189. AKA 4-Acetamidobutyric acid
- alpha-ketoglutarate [default]: symbol species_20; initial 0; CHEBI:16810. aka 2-ketoglutarate aka 2-oxoglutarate
- Glutaminase [default]: symbol species_21; initial 0; EC 3.5.1.2. Glutaminase has tissue-specific isoenzymes and 4 isoforms: the GLS gene encodes 2 types (active in kidney, and the GLS2 gene encodes 2 forms (active in liver)
- 2-ketoglutarate [default]: symbol species_22; initial 0; CHEBI:16810
- e1f2e [default]: symbol species_23; initial 0
- D-2-hydroxyglutarate [default]: symbol species_24; initial 0; CHEBI:15801. D-2-hydroxyglutaric acid
- 4-hydroxybutyraldehyde [default]: symbol species_25; initial 0; PubChem 93093. aka 4-hydroxybutanal
- Putrescine [
  Astrocyte]: symbol species_26; initial 0; CHEBI:17148
- glycolic acid [default]: symbol species_27; initial 0; CHEBI:17497
- D-2-hydroxyglutaric acid [default]: symbol species_28; initial 0; CHEBI:15801. aka D-2-hydroxyglutarate
- homocarnosine [default]: symbol species_29; initial 0; CHEBI:85981
- GABAT [default]: symbol species_30; initial 0; UniProt P80404 ABAT. GABA transaminase
- 4-butyrolactone [default]: symbol species_31; initial 0; CHEBI:42639
- ADH [default]: symbol species_32; initial 0. alcohol dehydrogenase
- malonic semialdehyde [default]: symbol species_33; initial 0; CHEBI:17960
- PAT [
  Astrocyte]: symbol species_34; initial 0
- MAOB [
  Astrocyte]: symbol species_35; initial 0; GeneID 4129
- 2-oxo-4-hydroxybutanoic [default]: symbol species_36; initial 0; CHEBI:173437. aka 2-oxo-4-hydroxybutyric acid aka 4-hydroxy-2-oxobutanoic acid
- Serum paraoxonase/lactonase 3 (c)  [default]: symbol species_37; initial 0; EC 3.1.1.2
- glutamine [default]: symbol species_38; initial 0; CHEBI:28300
- 3-oxo-4-hydroxybutanoic [default]: symbol species_39; initial 0; PubChem 19793911. aka 3-oxo-4-hydroxybutyric acid aka 4-hydroxy-3-oxobutanoic acid
- N-Acetyl gamma-
aminobutyraldehyde [
  Astrocyte]: symbol species_40; initial 0; PubChem 440850. AKA 4-Acetamidobutanal
- GAD1 [default]: symbol species_41; initial 0; UniProt Q99259 GAD1. AKA GAD67
- gamma-aminobutanoic acid (GABA) [default]: symbol species_42; initial 0; CHEBI:59888. aka gamma-aminobutyric acid
- PLP [default]: symbol species_43; initial 0; CHEBI:18405. AKA Pyridoxal phosphate, pyridoxal 5'-phosphate, P5P
- ADH [default]: symbol species_44; initial 0; EC 1.1.1.1. alcohol dehydrogenase
- succinic acid [default]: symbol species_45; initial 0; CHEBI:30031. aka succinate
- succinic semialdehyde  [default]: symbol species_46; initial 0; CHEBI:57706
- ALDH [
  Astrocyte]: symbol species_47; initial 0; EC 1.2.1.3. aldehyde dehydrogenase
- uracil [default]: symbol species_48; initial 0; CHEBI:17568
- glutamic acid [default]: symbol species_49; initial 0; CHEBI:16015. AKA glutamate
- Homocarnosinase/
carnosinase [default]: symbol species_50; initial 0; EC 3.4.13.3
- GAD [default]: symbol species_51; initial 0; EC 4.1.1.15. AKA Glutamic acid decarboxylase, exists in two isoforms with molecular weights of 67 and 65 kDa (GAD67 and GAD65), encoded by two different genes (GAD1 and GAD2)
- SSA 
reductase [default]: symbol species_52; initial 0; UniProt O43488 AKR7A2
- GLS2 
(liver) [default]: symbol species_53; initial 0; UniProt Q9UI32 GLS2
- gamma-hydroxybutyric acid (GHB) [default]: symbol species_54; initial 0; CHEBI:16724. aka 4-hydroxybutanoic acid, Gamma-Hydroxybutyrate
- GHB 
dehydro-
genase [default]: symbol species_55; initial 0; EC 1.1.1.61. aka NAD-dependent 4-hydroxybutyrate dehydrogenase
- abe52 [default]: symbol species_56; initial 0
- Serum paraoxonase/lactonase 3 (b) [default]: symbol species_57; initial 0; EC 3.1.1.81
- ALDH [default]: symbol species_58; initial 0; EC 1.2.1.3. aldehyde dehydrogenase
- Protein/Fat
Metabolism [default]: symbol species_59; initial 0
- fatty acid beta-oxidation spiral [default]: symbol species_60; initial 0
- TCA cycle [default]: symbol species_61; initial 0. aka Krebs Cycle
- D-2-hydroxyglutarate 
transhydrogenase [default]: symbol species_62; initial 0; UniProt Q8IWW8 ADHFE1. aka hydroxyacid-oxoacid transhydrogenase (HOT)
- 1,4-butanediol  [default]: symbol species_63; initial 0; CHEBI:41189
- f0f68 [default]: symbol species_64; initial 0
- N-Acetylputrescine [
  Astrocyte]: symbol species_65; initial 0; CHEBI:17768

Reactions
1. d249c (biochemical reaction): succinic semialdehyde  [default] + D-2-hydroxyglutarate [default] => 4-hydroxybutyric acid [default] + 2-ketoglutarate [default]
2. fd537 (biochemical reaction): 4-hydroxybutyric acid [default] => 2-oxo-4-hydroxybutanoic [default]
3. b60f2 (catalysis): fatty acid beta-oxidation spiral [default] => 3,4-dihydroxybutyric acid [default]
4. d3790 (catalysis): Protein/Fat
Metabolism [default] => glutamine [default]
5. e3093: homocarnosine [default] => gamma-aminobutanoic acid (GABA) [default]
   catalyst: Homocarnosinase/
carnosinase [default]
6. d744c (biochemical reaction): glutamic acid [default] => gamma-aminobutanoic acid (GABA) [default]
   catalysts: e1f2e [default], f0f68 [default], GAD [default]
7. aae62 (biochemical reaction): gamma-hydroxybutyric acid (GHB) [default] + alpha-ketoglutarate [default] => succinic semialdehyde  [default] + D-2-hydroxyglutaric acid [default]
   catalyst: D-2-hydroxyglutarate 
transhydrogenase [default]
   rhea 24735, PMID 16435184, PMID 16483879
8. c115c (biochemical reaction): succinic semialdehyde  [default] => succinic acid [default] + SSADH [default] (species_18)
   catalyst: SSADH [default] (species_7)
9. ffb9c (biochemical reaction): 4-butyrolactone [default] => gamma-hydroxybutyric acid (GHB) [default]
   catalysts: abe52 [default], lactamase [default]
   rhea 20402
   parent compounds, not a specific reaction
10. b9493 (biochemical reaction): succinic acid [default] => TCA cycle [default]
11. a3d0e (biochemical reaction): gamma-aminobutanoic acid (GABA) [default] => succinic semialdehyde  [default] + GABAT [default] (species_16)
   catalyst: GABAT [default] (species_30)
   rhea 23353
12. abbd7 (biochemical reaction): 2-oxo-4-hydroxybutanoic [default] => 3-hydroxypropionic [default]
13. f6ecb (biochemical reaction): succinic acid [default] => 4,5-dihydroxyhexanoic acid [default]
14. f5e74 (biochemical reaction): N-Acetyl gamma-
aminobutyraldehyde [
  Astrocyte] => N-Acetyl gamma-
aminobutyrate [
  Astrocyte]
   catalyst: ALDH [
  Astrocyte]
   PMID 34244591
15. cc0fc (biochemical reaction): beta-alanine [default] => malonic semialdehyde [default] + GABAT [default] (species_16)
   catalyst: GABAT [default] (species_30)
16. f6026 (biochemical reaction): 4-hydroxybutyraldehyde [default] => gamma-hydroxybutyric acid (GHB) [default]
   catalyst: ALDH [default]
17. b5ca4 (biochemical reaction): succinic acid [default] => 4,5-dihydroxyhexanoic acid lactone [default]
18. dfe0f (biochemical reaction): gamma-hydroxybutyric acid (GHB) [default] => succinic semialdehyde  [default]
   catalyst: fa76b [default]
   rhea 23949
19. ee2cb (catalysis): fatty acid beta-oxidation spiral [default] => 3-oxo-4-hydroxybutyric acid [default]
20. c70b9 (biochemical reaction): Putrescine [
  Astrocyte] => N-Acetylputrescine [
  Astrocyte]
   catalyst: PAT [
  Astrocyte]
21. edad2 (catalysis): uracil [default] => beta-alanine [default]
22. fecf3 (catalysis): fatty acid beta-oxidation spiral [default] => glycolic acid [default]
23. ba069 (catalysis): gamma-hydroxybutyric acid (GHB) [default] => fatty acid beta-oxidation spiral [default]
24. d9d7f (biochemical reaction): N-Acetyl gamma-
aminobutyrate [
  Astrocyte] => gamma-aminobutanoic acid (GABA) [default]
   catalyst: unknown [default]
   PMID 34244591
25. c04e0 (biochemical reaction): glutamine [default] => glutamic acid [default]
   catalysts: Glutaminase [default], GLS 
(kidney) [default], GLS2 
(liver) [default]
26. fe514 (biochemical reaction): N-Acetylputrescine [
  Astrocyte] => N-Acetyl gamma-
aminobutyraldehyde [
  Astrocyte]
   catalyst: MAOB [
  Astrocyte]
   PMID 34244591
27. bf2b7 (biochemical reaction): 1,4-butanediol  [default] => 4-hydroxybutyraldehyde [default]
   catalyst: ADH [default] (species_44)
28. b391a (biochemical reaction): 4-hydroxybutyric acid [default] => 3-oxo-4-hydroxybutanoic [default]